# MOLAS_ROOT_RED-LIGHT/DARKGROWN_DN

Organism: Arabidopsis thaliana
Source: PlantGSEA

Down-regulated in roots of 7 day old seedlings exposed to 1 h of red light compared to darkgrown controls (Table  S1 PubmedID:16908503)

Genes (434):
ABCB7, ABCG33, ABCG40, ADF11, AGD11, AGG2, AIG1, ALA2, ALATS, ALY3, AR401, ARFC1, ARLA1B, ARP8, AT1G01840, AT1G03010, AT1G06250, AT1G06590, AT1G06930, AT1G07300, AT1G09370, AT1G10000, AT1G10730, AT1G11170, AT1G11590,
AT1G12400, AT1G13200, AT1G13910, AT1G14250, AT1G17600, AT1G20130, AT1G20570, AT1G20810, AT1G20890, AT1G21280, AT1G21770, AT1G22900, AT1G23720, AT1G23910, AT1G24320, AT1G24350, AT1G25500, AT1G28040, AT1G28610, AT1G29020, AT1G31440, AT1G32090, AT1G33640, AT1G33930, AT1G34220,
AT1G43730, AT1G44050, AT1G48730, AT1G49110, AT1G49840, AT1G50650, AT1G50890, AT1G52710, AT1G53035, AT1G53430, AT1G53440, AT1G53450, AT1G53560, AT1G54220, AT1G55630, AT1G56710, AT1G57770, AT1G58170, AT1G58410, AT1G59850, AT1G61660, AT1G62480, AT1G64130, AT1G64610, AT1G65370,
AT1G67690, AT1G68160, AT1G68670, AT1G70160, AT1G70450, AT1G70720, AT1G70870, AT1G71530, AT1G71680, AT1G72530, AT1G72910, AT1G74680, AT1G76720, AT1G76810, AT1G78780, AT2G02720, AT2G05430, AT2G18490, AT2G19060, AT2G19340, AT2G20500, AT2G21990, AT2G24960, AT2G25150, AT2G25200,
AT2G25450, AT2G25510, AT2G26390, AT2G26780, AT2G27330, AT2G27700, AT2G29070, AT2G29150, AT2G32880, AT2G32910, AT2G33220, AT2G34230, AT2G35460, AT2G36440, AT2G38480, AT2G39420, AT2G43180, AT2G44000, AT2G44130, AT2G44140, AT2G45840, AT2G47350, AT2G47830, AT3G01730, AT3G02070,
AT3G02770, AT3G03150, AT3G03370, AT3G05675, AT3G06440, AT3G07600, AT3G08750, AT3G10060, AT3G11770, AT3G12010, AT3G12730, AT3G13062, AT3G15070, AT3G16190, AT3G19440, AT3G19780, AT3G21570, AT3G23770, AT3G26750, AT3G26850, AT3G27980, AT3G28155, AT3G28510, AT3G29270, AT3G43740,
AT3G43750, AT3G45720, AT3G46240, AT3G46730, AT3G51560, AT3G52100, AT3G52260, AT3G53670, AT3G53770, AT3G54200, AT3G57980, AT4G00390, AT4G01410, AT4G01920, AT4G01960, AT4G02540, AT4G03440, AT4G08280, AT4G08400, AT4G08410, AT4G08450, AT4G09340, AT4G10260, AT4G10500, AT4G15545,
AT4G16330, AT4G16444, AT4G16930, AT4G17420, AT4G17486, AT4G19160, AT4G19220, AT4G20760, AT4G22640, AT4G22760, AT4G22870, AT4G23590, AT4G23870, AT4G26490, AT4G27290, AT4G27450, AT4G29250, AT4G30030, AT4G31060, AT4G32960, AT4G33110, AT4G33120, AT4G33600, AT4G39955, AT5G02350,
AT5G02690, AT5G05900, AT5G06260, AT5G06280, AT5G06480, AT5G09290, AT5G10650, AT5G15140, AT5G19570, AT5G22540, AT5G22555, AT5G22590, AT5G23380, AT5G23690, AT5G23830, AT5G24450, AT5G26270, AT5G27530, AT5G27650, AT5G32440, AT5G36080, AT5G36670, AT5G36740, AT5G38000, AT5G38020,
AT5G38030, AT5G38960, AT5G39785, AT5G39970, AT5G41660, AT5G42470, AT5G43230, AT5G43450, AT5G43770, AT5G44300, AT5G44920, AT5G45000, AT5G45500, AT5G47160, AT5G48770, AT5G48990, AT5G49590, AT5G49770, AT5G50500, AT5G50550, AT5G50650, AT5G52670, AT5G52975, AT5G53220, AT5G54420,
AT5G56730, AT5G57830, AT5G57970, AT5G58787, AT5G59840, AT5G59940, AT5G60080, AT5G61290, AT5G61510, AT5G61590, AT5G61920, AT5G63200, AT5G64550, AT5G65180, ATB' ALPHA, ATG8E, ATMG01020, ATMG01230, ATSYP24, BARS1, BGAL11, BGLU10, BGLU19, BGLU9, bHLH115,
BLH3, C/VIF1, CAT2, CCB4, CCD8, CDR1, CESA10, CHR24, CHX24, CIB5, CK1, CLE26, CLE44, CML43, CNGC1, CNGC5, COR314-TM2, CPK19, CRK26, CSA1, CUL2, CVL1, CYP702A8, CYP706A7, CYP71A19,
CYP71B9, CYP72A15, DIN11, E1 ALPHA, emb1427, EMB1444, ESE2, EXT10, EXT12, F2KP, FAMT, FKBP15-1, FLA20, FLA21, FRD3, FRO3, FUT5, FUT6, GASA2, GG1, GIP1, GIS, GLIP4, GORK, GSL04,
HB52, HL, HRGP1, HSK, IAA19, IBH1, IBM1, ILL3, ILR1, IPT4, IWS2, JAZ10, LACS7, LCR72, LpxD1, MCC1, MEE15, MYB10, MYB118, MYB36, NAC071, NAC099, NAC3, NAMT1, NDA1,
NIC2, NOI, NTRA, OBP2, OPCL1, ORG1, OSB4, PEX13, PGL1, PGL2, PGL4, PIP5K3, PIP5K4, PIRL6, PKL, PLC1, PLIM2a, PP2-A6, PP2-A7, PP2-A8, PP2-B10, PP2C74, PPD1, PPDK, PRP3,
PTR6, PYD4, RABA1g, RAC2, RALFL18, RIC7, RLP39, RLP41, RLP42, RPF1, RPS2, RTE1, RTFL3, scpl18, SCY1, SDH2-1, SERK2, SESA2, SHT, SHY2, SIB2, SK11, SK12, SK7, SKIP,
SMB, SMC5, SNRK2.9, SPDS3, SPL10, SUC9, SWEETIE, TAG1, TCP10, TGA7, Tic20-IV, TIR, TLP6, TOC132, TOM20-1, TPPH, TPR8, TPS03, TRFL6, TTN1, UBC30, UBC31, UGT76B1, UGT85A5, UMAMIT24,
UMAMIT30, WAK2, WLIM2b, WR3, WRKY38, WRKY70, XIE, YLMG1-2, ZW9

Collection: Literature
